Subunit: TLE4
Organism: Homo sapiens

Complexes listed under this subunit:
PAX2/TLE4: PAX2, TLE4 [SIGNOR]